Caption: Sulfonyl piperazine antibiotics inhibit LpxH of the Raetz pathway of lipid A biosynthesis.
Paper: Synthesis and evaluation of sulfonyl piperazine LpxH inhibitors. Seung-Hwa Kwak, et al. Bioorg Chem. ;102:104055-104055. PMC7484203, F1
Pathway figure: Synthesis and evaluation of sulfonyl piperazine LpxH inhibitors
